# compound 3 [PMID: 16884309]
Type: peptide

Targets:
CoV 3C-like (main) protease (inhibitor, inhibition; pIC50 6.5; sars-cov-2; PMID 34271072)
CoV 3C-like (main) protease (inhibitor, inhibition; pKi 6.2; sars-cov; PMID 16884309)